Possible Homo sapiens genes, matched automatically to the figure's text: PLCB1, MT-CO1, PGF, TEP1

Caption: UVB light stimulates the release of arachidonic acid from keratinocyte cell membranes and increases COX-2 and various prostaglandin synthases and prostaglandin receptors (indicated by the arrows pointing upward) that contribute to its biological effects in the skin. Regulation of UVB-induced expression of the prostaglandin synthases and prostaglandin receptors by the MAP kinases (p38 and JNK) and/or PI3K are shown in parenthesis.
Paper: UVB light upregulates prostaglandin synthases and prostaglandin receptors in mouse keratinocytes. Adrienne T. Black, et al. Toxicol Appl Pharmacol. ;232(1):14-24. PMC2633299, F11
Pathway figure: UVB light upregulates prostaglandin synthases and prostaglandin receptors in mouse keratinocytes
